Nisoldipine
KEGG compound C07699

## Properties
* Formula: C20H24N2O6
* Exact mass: 388.1634
* Mol weight: 388.41

## Comment
* Same as: D00618

## Cross-references
* CAS: 63675-72-9
* PubChem: 9901
* NIKKAJI: J19.554E
